Curated chemical-gene interactions, Comparative Toxicogenomics Database
Organism: Mus musculus

The compound results in increased expression of protein:
- Cxcl2, Il1a (PMID 23178550)

Interactions in context:
- the compound inhibits the reaction [Mercury results in increased expression of IL6] (PMID 23742082)
- the compound inhibits the reaction [SLC22A27 protein alternative form results in increased uptake of Carnitine] (PMID 20332632)
- SLC22A27 protein alternative form results in increased transport of the compound (PMID 20332632)

Effects on cell and tissue processes:
- the compound results in decreased butyrate-CoA ligase activity, in Liver, Mitochondria (PMID 19391105)
- the compound results in decreased butyrate-CoA ligase activity, in Brain, Mitochondria (PMID 19391105)
- [the compound results in decreased butyrate-CoA ligase activity] which results in decreased chemical synthesis of hexanoyl-coenzyme A, in Liver, Mitochondria (PMID 19391105)
- [the compound results in decreased butyrate-CoA ligase activity] which results in decreased metabolism of hexanoic acid, in Liver, Mitochondria (PMID 19391105)
- the compound inhibits the reaction [Mercury results in decreased glutathione biosynthetic process], in Brain (PMID 23742082)
- the compound inhibits the reaction [Mercury results in decreased glutathione biosynthetic process], in Lung (PMID 23742082)
- the compound inhibits the reaction [Mercury results in decreased glutathione peroxidase activity], in Lung (PMID 23742082)
- the compound inhibits the reaction [Mercury results in decreased glutathione peroxidase activity], in Brain (PMID 23742082)
- the compound inhibits the reaction [Mercury results in increased hydrogen peroxide biosynthetic process], in Lung (PMID 23742082)
- the compound inhibits the reaction [Mercury results in increased hydrogen peroxide biosynthetic process], in Brain (PMID 23742082)
- the compound inhibits the reaction [Mercury results in increased lipid catabolic process], in Brain (PMID 23742082)
- the compound inhibits the reaction [Mercury results in increased lipid catabolic process], in Lung (PMID 23742082)
- the compound affects regulation of gastrulation, in Embryoid Bodies, Embryonal Carcinoma Stem Cells (PMID 28184906)
- the compound inhibits the reaction [Mercury results in decreased superoxide dismutase activity], in Brain (PMID 23742082)
- the compound inhibits the reaction [Mercury results in decreased superoxide dismutase activity], in Lung (PMID 23742082)

Compound: Salicylic Acid (MeSH D020156)
